Enzyme: GDP-polyphosphate phosphotransferase
EC 2.7.4.34
Class: Transferases > Transferring phosphorus-containing groups > Phosphotransferases with a phosphate group as acceptor
Systematic name: GTP:polyphosphate phosphotransferase
Also called: ppk2 (gene name); polyphosphate kinase 2

Reaction
  GTP + (phosphate)n = GDP + (phosphate)n+1

Reactions in KEGG
  GTP + Polyphosphate <=> GDP + Polyphosphate (R12747)

Substrates
  GTP; (phosphate)n

Products
  GDP; (phosphate)n+1

Pathways
  Oxidative phosphorylation (map00190)

Comment
  Polyphosphate kinase 2, characterized from the bacterium Pseudomonas aeruginosa, uses inorganic polyphosphate as a donor to convert GDP to GTP. The enzyme can also act on ADP (cf. EC 2.7.4.1, ATP-polyphosphate phosphotransferase), but with lower activity. The enzyme has only a trivial activity in the opposite direction (synthesizing polyphosphate from GTP). The GTP that is produced is believed to be consumed by EC 2.7.7.13, mannose-1-phosphate guanylyltransferase, for production of alginate during stationary phase.

Orthologs
  polyphosphate kinase (ppk2, K22468)

History
  EC 2.7.4.34 created 2021

References
  Zhang H et al. A polyphosphate kinase (PPK2) widely conserved in bacteria. Proc Natl Acad Sci U S A 99:16678-83 (2002) PMID:12486232
  Ishige K et al. Polyphosphate kinase (PPK2), a potent, polyphosphate-driven generator of GTP. Proc Natl Acad Sci U S A 99:16684-8 (2002) PMID:12482933
